Iron in leaves: chemical forms, signalling, and in-cell distribution
Iron in leaves: chemical forms, signalling, and in-cell distribution. Máté Sági-Kazár, et al. J Exp Bot. 2022 Mar 15;73(6):1717-1734. PMC9486929, F2

Fe homeostasis of mesophyll cells. Mesophyll cells of dicots such as Arabidopsis primarily operate a reduction-based Fe acquisition mechanism, whereas the extent of YSL-mediated Fe uptake is less well characterized. IRT-type transporters are suggested to mediate the transport of divalent metals. Although transmembrane transport is generally accepted to be based on the free forms, Fe should be complexed in the cytoplasm to avoid ROS generation. Fe complexed by low-molecular-weight ligands is thought to be part of the labile Fe pool of the cells. The proper composition of this labile Fe pool is yet to be understood. FRO family enzymes are targeted into both chloroplasts and mitochondria, thus their Fe acquisition is supposedly dominated by the reduction-based pathway, too. Fe import into the mitochondrial matrix and chloroplast stroma is a complex process because of the double-envelope system of the organelles. Nevertheless, functional characterization of the protein members of this machinery is far from complete, as discussed in . In Fe acquisition by chloroplasts, PIC1, NiCo, and MFL components can cooperate, whereas mitochondria may primarily operate MIT1 and MIT2. Fe in the chloroplasts and mitochondria is directed towards incorporation into hemes and Fe–S clusters. Hemes are synthesized by ferrochelatases, but frataxin is considered to be involved in heme biosynthesis in mitochondria. Mitochondria and chloroplasts operate the ISC and SUF systems, respectively, for the biogenesis of Fe–S clusters. Plant GRXs are involved in the management and insertion of Fe–S clusters into apoproteins. The export of Fe–S clusters towards the cytoplasm involves NEET proteins and ABC transporters. Both the photosynthetic and respiratory electron transport chains require a significant amount of Fe, thus in mesophyll cells, Fe is primarily directed towards protein complexes operating these processes. During the decomposition of these systems, Fe can be liberated. YSL family transporters are considered to be involved in retaining the solubility of Fe and exporting Fe out of the plastids. In addition to the organellar Fe–S cluster biosynthesis, in the cytoplasm the eukaryotic CIA system, which partly depends on the mitochondrial ISC system as a source of reduced sulfur, is operational. Although the vacuoles of the leaf cells contribute to the temporal storage of Fe, the primary Fe storage that helps to manage temporal Fe excess or Fe liberation are ferritins (also illustrated in ). Since Fe is a potentially toxic element, proper control over cellular Fe status is essential. Hemerythrin domain proteins BTS(L) were described as Fe sensors of plant cells. Nevertheless, the complexity of Fe-status-connected responses in plant cells suggests the existence of multiple sensing and regulatory mechanisms, mediated by small molecules and Fe–S sensing mechanisms. Although the understanding of epigenetic mechanisms that regulate cellular Fe homeostasis is far from complete, both DNA methylation by Domains Rearranged Methyltransferases (DRM) and histone modifications are important signals. For abbreviations and further details see the text.
